Norepinephrine
Capra hircus, Comparative Toxicogenomics Database, MeSH D009638

Effects on cell and tissue processes:
- Norepinephrine results in increased vasoconstriction, in Mesenteric Artery, Superior (PMID 27756951)
- Prazosin inhibits the reaction [Norepinephrine results in increased vasoconstriction], in Mesenteric Artery, Superior (PMID 27756951)
